tangeretin
Canis lupus familiaris, Comparative Toxicogenomics Database, MeSH C059006

Effects on cell and tissue processes:
- tangeretin promotes the reaction [Paraquat results in decreased cellular metabolic process], in Madin Darby Canine Kidney Cells, Cell Line (PMID 30790579)
